TVP23 (SGD:S000002491)
Organism: Saccharomyces cerevisiae S288C
Type: Gene Ontology causal activity model

Annotated activities:
- TVP23 has no recorded molecular function [no data found: GO_REF:0000015]
- TVP23 acts in vesicle-mediated transport [genetic interaction: PMID 17178117]
Other statements:
- TVP23 (located in Golgi membrane) [direct assay: PMID 16107716]
- TVP23 (located in cytoplasm) [high throughput direct assay: PMID 14562095]